Pathway figure: Review of Twenty Years of Research on the Regulation of Signaling Pathways by Natural Products in Breast Cancer
Paper: A Review of Twenty Years of Research on the Regulation of Signaling Pathways by Natural Products in Breast Cancer. Muhammad Naeem, et al. Molecules. 2022 Jun;27(11):3412. PMC9182524, F7
Possible Homo sapiens genes, matched automatically to the figure's text: MDM2, ATR, ESD, CDK2, CDK6, BCL2, BAX

Caption: The schematic representation of the mechanism of action of natural compounds against BC using the MDM2 signaling pathway. Natural compounds induce apoptosis by inhibiting the NFAT1-MDM2 signaling pathway to reduce cancer. NFAT1: nuclear factor of activated T cells 1; MDM2: mouse double minute 2 homolog; CDK: cyclin-dependent kinase; Chk: checkpoint kinase; Bcl-2: B-cell lymphoma 2; Bax: BCL2-associated X protein; PARP: poly (ADP-ribose) polymerase. This figure is reproduced from Qin et al. [] (Creative Commons Attribution License (CC BY 4.0)).
